MNXR95272: Acetolactate synthase

Reaction: CO2 + Hydroxy ethyl Thiamin diphosphate = pyruvate + thiamine diphosphate
Not balanced or not checked.
Compounds:
- CO2 (MNXM13; chebi:16526), CO2, charge 0, SMILES O=C=O
- Hydroxy ethyl Thiamin diphosphate (MNXM148281; biggM:hethmpp)
- pyruvate (MNXM23; chebi:15361), C3H3O3, charge -1, SMILES CC(=O)C(=O)[O-]
- thiamine diphosphate (MNXM256; chebi:58937), C12H16N4O7P2S, charge -2, SMILES CC1=NC(N)=C(C[N+]2=CSC(CCOP(=O)([O-])OP(=O)([O-])[O-])=C2C)C=N1

The same reaction in each source database:
- BiGG ACLS_a (Acetolactate synthase): CO2 CO2 + Hydroxy ethyl Thiamin diphosphate = H+ + Pyruvate + Thiamine diphosphate
